A glycan

Properties:
* Mass: 777.7 (Cer)
* Composition: (Gal)2 (Glc)1 (Neu5Ac)1 (Cer)1

The glycan described above: (Gal)2 (Glc)1 (Neu5Ac)1 (Cer)1
KEGG glycan G05716

Cross-references:
* CCSD
* GlyTouCan: G89218IC
* JCGGDB: JCGG-STR002075
